sarizotan
organism not stated, Comparative Toxicogenomics Database, MeSH C443959

Interactions in context:
- sarizotan binds to and results in decreased activity of DRD4 protein (PMID 15252265)
- sarizotan binds to and results in increased activity of HTR1A protein (PMID 11723272, 14614949, 15252265)
